glycerol channel GlpF (Glycerol uptake facilitator protein, glpF, UniProt P0AER0)

Organism: Escherichia coli K-12
Copies in the complex: 4

Function
Involved in transporter activity. Transporter of glycerol across the cytoplasmic membrane, with limited permeability to water and small uncharged compounds such as polyols.

Transport
Glycerol: Periplasmic Space => Cytosol; transporter in Inner Membrane